Activated PLL kinase is autophosphorylated in the TL receptor 'signalling complex'

Organism: Drosophila melanogaster
Source: Reactome R-DME-214862

Parent pathway: Degradation of NF-kappa-B inhibitor, CACT

Spatzle (SPZ) dimer binding leads to Toll (TL) receptor homodimerisation and activation.
References, PMID: 15229471, 15199954

Steps (the source gives no order):

1. Activated PLL kinase is autophosphorylated in TL:MYD88:TUB:PLL 'signalling complex'
On binding to the 'signalling complex', the Ser/Thr kinase Pelle (PLL) is activated and autophosphorylates.
ATP [cytosol] + SPZ dimer:TL dimer:SPZ dimer:MYD88:TUB:PLL [plasma membrane] => SPZ dimer:TL dimer:SPZ dimer:MYD88:TUB:Phospho PLL [plasma membrane] + ADP [cytosol]
Enzyme or catalyst: SPZ dimer:TL dimer:SPZ dimer:MYD88:TUB:PLL [plasma membrane], protein serine/threonine kinase activity (active unit: PLL) (EC 2.7.11.-)
Where:
  SPZ dimer:TL dimer:SPZ dimer:MYD88:TUB:PLL = complex of PLL, 2 SPZ dimer:TL, MYD88:TUB
  SPZ dimer:TL = complex of SPZ dimer, TL
  SPZ dimer = complex of 2 SPZ
  MYD88:TUB = complex of MYD88, TUB
  SPZ dimer:TL dimer:SPZ dimer:MYD88:TUB:Phospho PLL = complex of 2 SPZ dimer:TL, Phospho PLL, MYD88:TUB
  Phospho PLL: with phosphorylated residue
References, PMID: 9806920, 11934858, 14685264
Follows, from another pathway: PLL kinase binds to TL:MYD88:TUB 'signalling complex' (in PLL kinase binds to TUB in the TL receptor 'signalling complex')
Leads on, in another pathway, to: DL/DIF dimer binds to TUB and phosphorylated PLL in TL:MYD88:TUB:PLL 'signalling complex' (in DL and DIF homodimers bind to TUB and phosphorylated PLL in the TL receptor 'signalling complex')

2. Activated PLL kinase is autophosphorylated in TL:WEK:MYD88:TUB:PLL 'signalling complex'
On binding to the 'signalling complex', the Ser/Thr kinase Pelle (PLL) is activated and autophosphorylates.
ATP [cytosol] + SPZ dimer:TL dimer:SPZ dimer:PLL:MYD88:TUB:WEK dimer:MYD88:TUB:PLL [plasma membrane] => SPZ dimer:TL dimer:SPZ dimer:PLL:MYD88:TUB:WEK dimer:MYD88:TUB:Phospho PLL [plasma membrane] + ADP [cytosol]
Enzyme or catalyst: SPZ dimer:TL dimer:SPZ dimer:PLL:MYD88:TUB:WEK dimer:MYD88:TUB:PLL [plasma membrane], protein serine/threonine kinase activity (active unit: PLL) (EC 2.7.11.-)
Where:
  SPZ dimer:TL dimer:SPZ dimer:PLL:MYD88:TUB:WEK dimer:MYD88:TUB:PLL = complex of 2 PLL, 2 SPZ dimer:TL, WEK dimer, 2 MYD88:TUB
  WEK dimer = complex of 2 WEK
  SPZ dimer:TL dimer:SPZ dimer:PLL:MYD88:TUB:WEK dimer:MYD88:TUB:Phospho PLL = complex of PLL, 2 SPZ dimer:TL, WEK dimer, Phospho PLL, 2 MYD88:TUB
References, PMID: 9806920, 11934858, 14685264
Follows, from another pathway: PLL kinase binds to TL:WEK:MYD88:TUB 'signalling complex' (in PLL kinase binds to TUB in the TL receptor 'signalling complex')
Leads on, in another pathway, to: DL dimer binds to TUB and phosphorylated PLL in TL:WEK:MYD88:TUB:PLL 'signalling complex' (in DL and DIF homodimers bind to TUB and phosphorylated PLL in the TL receptor 'signalling complex')

Members (6): Myd88, Tl, pll, spz, tub, wek